Carbaryl
Pediculus humanus, Comparative Toxicogenomics Database, MeSH D012721

Carbaryl results in decreased activity of protein:
- ACHE (PMID 17294923)
